RHEA:84307: (3R)-hydroxy-(7Z,10Z,13Z,16Z,19Z)-docosapentaenoyl-CoA + NAD(+) = 3-oxo-(7Z,10Z,13Z,16Z,19Z)-docosapentaenoyl-CoA + NADH + H(+)

Left side:
- (3R)-hydroxy-(7Z,10Z,13Z,16Z,19Z)-docosapentaenoyl-CoA [(3R,7Z,10Z,13Z,16Z,19Z)-3-hydroxydocosapentaenoyl-CoA(4−)]: CHEBI:76460; formula C43H64N7O18P3S, charge -4; SMILES CC/C=C\C/C=C\C/C=C\C/C=C\C/C=C\CCC[C@@H](O)CC(=O)SCCNC(=O)CCNC(=O)[C@H](O)C(C)(C)COP(=O)([O-])OP(=O)([O-])OC[C@H]1O[C@@H](n2cnc3c(N)ncnc32)[C@H](O)[C@@H]1OP(=O)([O-])[O-]
- NAD(+) [NAD(1−)]: CHEBI:57540; formula C21H26N7O14P2, charge -1; SMILES NC(=O)c1ccc[n+]([C@@H]2O[C@H](COP(=O)([O-])OP(=O)([O-])OC[C@H]3O[C@@H](n4cnc5c(N)ncnc54)[C@H](O)[C@@H]3O)[C@@H](O)[C@H]2O)c1
Right side:
- 3-oxo-(7Z,10Z,13Z,16Z,19Z)-docosapentaenoyl-CoA [(7Z,10Z,13Z,16Z,19Z)-3-oxodocosapentaenoyl-CoA(4−)]: CHEBI:73863; formula C43H62N7O18P3S, charge -4; SMILES CC/C=C\C/C=C\C/C=C\C/C=C\C/C=C\CCCC(=O)CC(=O)SCCNC(=O)CCNC(=O)[C@H](O)C(C)(C)COP(=O)([O-])OP(=O)([O-])OC[C@H]1O[C@@H](n2cnc3c(N)ncnc32)[C@H](O)[C@@H]1OP(=O)([O-])[O-]
- NADH [NADH(2−)]: CHEBI:57945; formula C21H27N7O14P2, charge -2; SMILES NC(=O)C1=CN([C@@H]2O[C@H](COP(=O)([O-])OP(=O)([O-])OC[C@H]3O[C@@H](n4cnc5c(N)ncnc54)[C@H](O)[C@@H]3O)[C@@H](O)[C@H]2O)C=CC1
- H(+) [hydron]: CHEBI:15378; formula H, charge 1; SMILES [H+]
Reaction SMILES (left to right): CC/C=C\C/C=C\C/C=C\C/C=C\C/C=C\CCC[C@@H](O)CC(=O)SCCNC(=O)CCNC(=O)[C@H](O)C(C)(C)COP(=O)([O-])OP(=O)([O-])OC[C@H]1O[C@@H](N2C=NC3=C2N=CN=C3N)[C@H](O)[C@@H]1OP(=O)([O-])[O-].NC(=O)C1=CC=C[N+]([C@@H]2O[C@H](COP(=O)([O-])OP(=O)([O-])OC[C@H]3O[C@@H](N4C=NC5=C4N=CN=C5N)[C@H](O)[C@@H]3O)[C@@H](O)[C@H]2O)=C1>>CC/C=C\C/C=C\C/C=C\C/C=C\C/C=C\CCCC(=O)CC(=O)SCCNC(=O)CCNC(=O)[C@H](O)C(C)(C)COP(=O)([O-])OP(=O)([O-])OC[C@H]1O[C@@H](N2C=NC3=C2N=CN=C3N)[C@H](O)[C@@H]1OP(=O)([O-])[O-].NC(=O)C1=CN([C@@H]2O[C@H](COP(=O)([O-])OP(=O)([O-])OC[C@H]3O[C@@H](N4C=NC5=C4N=CN=C5N)[C@H](O)[C@@H]3O)[C@@H](O)[C@H]2O)C=CC1.[H+]
Status: preliminary, chemically balanced.
Comment: Inferred from experimental evidence in parent RHEA:78935.
Specific form of: a long-chain (3R)-hydroxyacyl-CoA + NAD(+) = a long-chain 3-oxo-fatty acyl-CoA + NADH + H(+) (RHEA:78935)

Enzymes curated in Swiss-Prot (3 proteins, 3 organisms):
- Homo sapiens (Human): HSD17B4, Peroxisomal multifunctional enzyme type 2 (P51659; physiological direction left-to-right; curator inference; PMID:11734571, PMID:15060085)
- Mus musculus (Mouse): Hsd17b4, Peroxisomal multifunctional enzyme type 2 (P51660; physiological direction left-to-right; by similarity)
- Rattus norvegicus (Rat): Hsd17b4, Peroxisomal multifunctional enzyme type 2 (P97852; physiological direction left-to-right; by similarity)

Literature: PMID:35951481
